An enzyme

## Reaction
* 3-oxoisoapionate = L-erythrulose + CO2

## Reactions in KEGG
* 3-Oxoisoapionate <=> L-Erythrulose + CO2 (R12609)

## Substrates
* 3-oxoisoapionate

## Products
* L-erythrulose; CO2

This enzyme is 3-oxoisoapionate decarboxylase.
EC 4.1.1.120
Class: Lyases > Carbon-carbon lyases > Carboxy-lyases
Systematic name: 3-oxoisoapionate carboxy-lyase
Also called: oiaC (gene name)

## Comment
* The enzyme, characterized from several bacterial species, is involved in the degradation of D-apionate. Stereospecificity of 3-oxoisoapionate has not been determined.

## Orthologs
* 3-oxoisoapionate decarboxylase (oiaC, K23248)

## History
* EC 4.1.1.120 created 2020

## References
* Carter MS et al. Functional assignment of multiple catabolic pathways for D-apiose. Nat Chem Biol 14:696-705 (2018) PMID:29867142
